Organism: Schizosaccharomyces pombe
Source: Gene Ontology annotations (PomBase)

Activated targets (1):
- map3 (SPAC3F10.10c), pheromone M-factor receptor Map3: target of mating pheromone activity, experiment, during or as part of positive regulation of pheromone response MAPK cascade, PMID 8380233

Protein: mfm1
Regulator gene: SPAPB8E5.05, M-factor precursor Mfm1
